A lipid-related gene of Arabidopsis thaliana (LIPID MAPS Proteome Database).

EC Number: 2.3.1.225
Catalytic Activity: Palmitoyl-CoA + [protein]-L-cysteine = [protein]-S-palmitoyl-L-cysteine + CoA.
Function: Palmitoyl acyltransferase. {ECO:0000250}.
Similarity: Belongs to the DHHC palmitoyltransferase family. {ECO:0000305}.
Similarity: Contains 1 DHHC-type zinc finger. {ECO:0000255 PROSITE-ProRule:PRU00067}.
Subcellular Location: Cell membrane {ECO:0000305}; Multi-pass membrane protein {ECO:0000305}.
GO function: protein-cysteine S-palmitoyltransferase activity (IEA); zinc ion binding (IEA)
GO component: integral component of membrane (IEA); plasma membrane (IDA)
Domains: Zinc finger, DHHC-type, palmitoyltransferase

Name of this entry: AT3G48760, putative S-acyltransferase (Arabidopsis thaliana).